Reaction: Phenol phthiocerol dimycocerosate (Mtb) [side 1] = Phenol phthiocerol dimycocerosate (Mtb) [side 2]
Mass and charge balanced. Transport between compartments.

The same reaction in each source database:
- BiGG: Phenol phthiocerol dimycocerosate (Mtb) [model boundary] = Phenol phthiocerol dimycocerosate (Mtb) [extracellular]
- BiGG: Phenol phthiocerol dimycocerosate (Mtb) [extracellular] = Phenol phthiocerol dimycocerosate (Mtb) [cytosol]
- ModelSEED: phenol phthiocerol dimycocerosate (Mtb) [inside] = phenol phthiocerol dimycocerosate (Mtb) [outside]

Names: EX ppdima LPAREN e RPAREN; Ppdima translocase; ppdima translocase; PPDIMAT

Source identifiers: BiGG EX_ppdima_e, BiGG PPDIMAT, ModelSEED rxn10825
MetaNetX MNXR103106
